Organism: Staphylococcus aureus (strain MRSA252)

Sub-pathway: D-glyceraldehyde 3-phosphate and glycerone phosphate from D-tagatose 6-phosphate
Step 1 of 2: Tagatose-6-phosphate kinase, gene lacC (SAR2284), UniProt Q6GEN6, EC 2.7.1.144
  D-tagatofuranose 6-phosphate + ATP = D-tagatofuranose 1,6-bisphosphate + ADP + H(+) [RHEA:12420]
  Evidence for the pathway: by sequence model
Step 2 of 2: Tagatose 1,6-diphosphate aldolase, gene lacD (SAR2283), UniProt Q6GEN7, EC 4.1.2.40
  D-tagatofuranose 1,6-bisphosphate = D-glyceraldehyde 3-phosphate + dihydroxyacetone phosphate [RHEA:22948]
  Evidence for the pathway: by sequence model

Pathway: D-tagatose 6-phosphate degradation (carbohydrate metabolism) in Staphylococcus aureus (strain MRSA252).
